A KEGG ortholog group

## Pathways
- Endocytosis (map04144)

## Functional classification
- KEGG Orthology (KO) > Brite Hierarchies > Protein families: genetic information processing > Membrane trafficking
- Membrane trafficking > Endosome - Golgi transport > Arf GTPases and associated proteins > Arf GTPase associated proteins

The ortholog described above: ADP-ribosylation factor GTPase-activating protein 2/3
KEGG ortholog K12493
Symbol: ARFGAP2_3

## Genes in model organisms
- Homo sapiens (human): ARFGAP3, ARFGAP2
- Mus musculus (house mouse): Arfgap3, Arfgap2
- Drosophila melanogaster (fruit fly): ArfGAP3
- Caenorhabditis elegans (nematode): F07F6.4
- Saccharomyces cerevisiae (budding yeast): GLO3
- Arabidopsis thaliana (thale cress): RPA, AGD8, AGD9
- Rattus norvegicus (rat): Arfgap2, Arfgap3
- Danio rerio (zebrafish): arfgap3, arfgap2
- Schizosaccharomyces pombe (fission yeast): glo3
- Oryza sativa japonica (Japanese rice): 4334823, 4349482

## References
- Frigerio G et al. Two human ARFGAPs associated with COP-I-coated vesicles. Traffic 8:1644-55 (2007) doi:10.1111/j.1600-0854.2007.00631.x
